Organism: Homo sapiens

Receptors in cell-cell communication lists:
- GRIA1 (Glutamate receptor 1): listed by CellChatDB v2; Glutamate signalling; non-protein signaling; PMID 24155668, 14612154
- GRIA2 (Glutamate receptor 2): listed by CellChatDB v2; Glutamate signalling; non-protein signaling; PMID 24155668, 14612154
- GRIA3 (Glutamate receptor 3): listed by CellChatDB v2; Glutamate signalling; non-protein signaling; PMID 24155668, 14612154
- GRIA4 (Glutamate receptor 4): listed by CellChatDB v2; Glutamate signalling; non-protein signaling; PMID 24155668, 14612154
- GRIK1 (Glutamate receptor ionotropic, kainate 1): listed by CellChatDB v2; Glutamate signalling; non-protein signaling; PMID 24155668, 14612154
- GRIK1+GRIK4: listed by CellChatDB v2; Glutamate signalling; non-protein signaling; PMID 24155668, 31776169, 32594024
- GRIK1+GRIK5: listed by CellChatDB v2; Glutamate signalling; non-protein signaling; PMID 24155668, 31776169, 32594024
- GRIK2 (Glutamate receptor ionotropic, kainate 2): listed by CellChatDB v2; Glutamate signalling; non-protein signaling; PMID 24155668, 14612154
- GRIK2+GRIK4: listed by CellChatDB v2; Glutamate signalling; non-protein signaling; PMID 24155668, 31776169, 32594024
- GRIK2+GRIK5: listed by CellChatDB v2; Glutamate signalling; non-protein signaling; PMID 24155668, 31776169, 32594024
- GRIK3 (Glutamate receptor ionotropic, kainate 3): listed by CellChatDB v2; Glutamate signalling; non-protein signaling; PMID 24155668, 14612154
- GRIK3+GRIK4: listed by CellChatDB v2; Glutamate signalling; non-protein signaling; PMID 24155668, 31776169, 32594024
- GRIK3+GRIK5: listed by CellChatDB v2; Glutamate signalling; non-protein signaling; PMID 24155668, 31776169, 32594024
- GRIN1+GRIN2A: listed by CellChatDB v2; Glutamate signalling; non-protein signaling; PMID 24155668, 31776169, 32594024
- GRIN1+GRIN2B: listed by CellChatDB v2; Glutamate signalling; non-protein signaling; PMID 24155668, 31776169, 32594024
- GRIN1+GRIN2C: listed by CellChatDB v2; Glutamate signalling; non-protein signaling; PMID 24155668, 31776169, 32594024
- GRIN1+GRIN2D: listed by CellChatDB v2; Glutamate signalling; non-protein signaling; PMID 24155668, 31776169, 32594024
- GRM1 (Metabotropic glutamate receptor 1): listed by CellChatDB v2; Glutamate signalling; non-protein signaling; PMID 24155668, 14612154
- GRM2 (Metabotropic glutamate receptor 2): listed by CellChatDB v2; Glutamate signalling; non-protein signaling; PMID 24155668, 14612154
- GRM3 (Metabotropic glutamate receptor 3): listed by CellChatDB v2; Glutamate signalling; non-protein signaling; PMID 24155668, 14612154
- GRM4 (Metabotropic glutamate receptor 4): listed by CellChatDB v2; Glutamate signalling; non-protein signaling; PMID 24155668, 14612154
- GRM5 (Metabotropic glutamate receptor 5): listed by CellChatDB v2; Glutamate signalling; non-protein signaling; PMID 24155668, 14612154
- GRM6 (Metabotropic glutamate receptor 6): listed by CellChatDB v2; Glutamate signalling; non-protein signaling; PMID 24155668, 14612154
- GRM7 (Metabotropic glutamate receptor 7): listed by CellChatDB v2; Glutamate signalling; non-protein signaling; PMID 24155668, 14612154
- GRM8 (Metabotropic glutamate receptor 8): listed by CellChatDB v2; Glutamate signalling; non-protein signaling; PMID 24155668, 14612154

Ligand: SLC1A1+GLS2